Organism: Psychrobacter sp. (strain PRwf-1)

Sub-pathway: pyridoxal 5'-phosphate from pyridoxamine 5'-phosphate
Step 1 of 1: Pyridoxine/pyridoxamine 5'-phosphate oxidase, gene pdxH (PsycPRwf_1259), UniProt A5WEW5, EC 1.4.3.5
  pyridoxamine 5'-phosphate + O2 + H2O = pyridoxal 5'-phosphate + H2O2 + NH4(+) [RHEA:15817]
  pyridoxine 5'-phosphate + O2 = pyridoxal 5'-phosphate + H2O2 [RHEA:15149]
  Cofactors: FMN
  Function: Catalyzes the oxidation of either pyridoxine 5'-phosphate (PNP) or pyridoxamine 5'-phosphate (PMP) into pyridoxal 5'-phosphate (PLP).
  Evidence for the pathway: by sequence model

Sub-pathway: pyridoxal 5'-phosphate from pyridoxine 5'-phosphate
Step 1 of 1: Pyridoxine/pyridoxamine 5'-phosphate oxidase, gene pdxH (PsycPRwf_1259), UniProt A5WEW5, EC 1.4.3.5
  pyridoxamine 5'-phosphate + O2 + H2O = pyridoxal 5'-phosphate + H2O2 + NH4(+) [RHEA:15817]
  pyridoxine 5'-phosphate + O2 = pyridoxal 5'-phosphate + H2O2 [RHEA:15149]
  Cofactors: FMN
  Function: Catalyzes the oxidation of either pyridoxine 5'-phosphate (PNP) or pyridoxamine 5'-phosphate (PMP) into pyridoxal 5'-phosphate (PLP).
  Evidence for the pathway: by sequence model

Pathway: pyridoxal 5'-phosphate salvage (cofactor metabolism) in Psychrobacter sp. (strain PRwf-1).
